A compound

## Properties
Formula: C6H11O6R

## Reactions
GDP-L-fucose + this compound <=> GDP + alpha-L-Fucosyl-1,2-beta-D-galactoside (R04081, EC 2.4.1.69)

Name of this compound: beta-D-Galactosyl-R
KEGG compound C02900

## Comment
Generic compound in reaction hierarchy

## Cross-references
PubChem: 5829
